RHEA:35635: anthocyanidin 3-O-coumaroylrutinoside 5-O-glucosyltransferase

Enzyme classification: EC 2.4.1.296, anthocyanidin 3-O-coumaroylrutinoside 5-O-glucosyltransferase
Equation: an anthocyanidin 3-O-[2-O-(4-coumaroyl)-alpha-L-rhamnosyl-(1->6)-beta-D-glucoside] + UDP-alpha-D-glucose = an anthocyanidin 3-O-[2-O-(4-coumaroyl)-alpha-L-rhamnosyl-(1->6)-beta-D-glucoside] 5-O-beta-D-glucoside + UDP + H(+)
Left side:
- an anthocyanidin 3-O-[2-O-(4-coumaroyl)-alpha-L-rhamnosyl-(1->6)-beta-D-glucoside] [anthocyanidin 3-O-[2-O-(4-coumaroyl)-α-L-rhamnosyl-(1→6)-β-D-glucoside] betaine]: CHEBI:71519; formula C36H34O16R2, charge 0; SMILES *c1cc(-c2[o+]c3cc(O)cc([O-])c3cc2O[C@@H]2O[C@H](CO[C@@H]3O[C@@H](C)[C@H](OC(=O)C=Cc4ccc(O)cc4)[C@@H](O)[C@H]3O)[C@@H](O)[C@H](O)[C@H]2O)cc(*)c1O
- UDP-alpha-D-glucose [UDP-α-D-glucose(2−)]: CHEBI:58885; formula C15H22N2O17P2, charge -2; SMILES O=c1ccn([C@@H]2O[C@H](COP(=O)([O-])OP(=O)([O-])O[C@H]3O[C@H](CO)[C@@H](O)[C@H](O)[C@H]3O)[C@@H](O)[C@H]2O)c(=O)[nH]1
Right side:
- an anthocyanidin 3-O-[2-O-(4-coumaroyl)-alpha-L-rhamnosyl-(1->6)-beta-D-glucoside] 5-O-beta-D-glucoside [anthocyanidin 3-O-[2-O-(4-coumaroyl)-α-L-rhamnosyl-(1→6)-β-D-glucoside] 5-O-β-D-glucoside betaine]: CHEBI:77901; formula C42H44O21R2, charge 0; SMILES *c1cc(-c2[o+]c3cc([O-])cc(O[C@@H]4O[C@H](CO)[C@@H](O)[C@H](O)[C@H]4O)c3cc2O[C@@H]2O[C@H](CO[C@@H]3O[C@@H](C)[C@H](OC(=O)C=Cc4ccc(O)cc4)[C@@H](O)[C@H]3O)[C@@H](O)[C@H](O)[C@H]2O)cc(*)c1O
- UDP [UDP(3−)]: CHEBI:58223; formula C9H11N2O12P2, charge -3; SMILES O=c1ccn([C@@H]2O[C@H](COP(=O)([O-])OP(=O)([O-])[O-])[C@@H](O)[C@H]2O)c(=O)[nH]1
- H(+) [hydron]: CHEBI:15378; formula H, charge 1; SMILES [H+]
Reaction SMILES (left to right): *C1=CC(C2=[O+]/C3=CC(O)=CC([O-])=C3/C=C\2O[C@@H]2O[C@H](CO[C@@H]3O[C@@H](C)[C@H](OC(=O)C=CC4=CC=C(O)C=C4)[C@@H](O)[C@H]3O)[C@@H](O)[C@H](O)[C@H]2O)=CC(*)=C1O.O=C1C=CN([C@@H]2O[C@H](COP(=O)([O-])OP(=O)([O-])O[C@H]3O[C@H](CO)[C@@H](O)[C@H](O)[C@H]3O)[C@@H](O)[C@H]2O)C(=O)N1>>*C1=CC(C2=[O+]/C3=CC([O-])=CC(O[C@@H]4O[C@H](CO)[C@@H](O)[C@H](O)[C@H]4O)=C3/C=C\2O[C@@H]2O[C@H](CO[C@@H]3O[C@@H](C)[C@H](OC(=O)C=CC4=CC=C(O)C=C4)[C@@H](O)[C@H]3O)[C@@H](O)[C@H](O)[C@H]2O)=CC(*)=C1O.O=C1C=CN([C@@H]2O[C@H](COP(=O)([O-])OP(=O)([O-])[O-])[C@@H](O)[C@H]2O)C(=O)N1.[H+]
Status: approved, chemically balanced.
Cross-references: MetaCyc RXN-13964; KEGG R10264

Literature: PMID:24258583
